EC 2.1.1.111: anthranilate N-methyltransferase (BRENDA)
Reaction: S-adenosyl-L-methionine + anthranilate = S-adenosyl-L-homocysteine + N-Methylanthranilate
Class: Transferases > Transferring one-carbon groups > Methyltransferases
Synonyms: ANMT, anthranilic acid N-methyltransferase, NMT
KEGG pathways: Biosynthesis of secondary metabolites
MetaCyc pathways: N-methylanthraniloyl-beta-D-glucopyranose biosynthesis; acridone alkaloid biosynthesis

Eilert, U.; Wolters B. Elicitor induction of S-adenosyl-L-methionine: anthranilic acid N-methyltransferase activity in cell suspension and organ cultures of Ruta graveolens L. (1989), Plant Cell Tissue Organ Cult., 18, 1-18.
Organisms: Ruta graveolens
Natural substrates and products: S-adenosyl-L-methionine + anthranilate -> S-adenosyl-L-homocysteine + N-methylanthranilate (first specific step in acridone alkaloid biosynthesis)
Substrates and products: S-adenosyl-L-methionine + anthranilate -> S-adenosyl-L-homocysteine + N-methylanthranilate
Source tissue: root
Temperature optimum: 32 °C (assay at)

Baumert, A.; Creche, J.; Rideau, M.; Chenieux, J.C.; Groeger, D. Anthranilic acid-specific enzymes in alkaloid-producing tissue cultures of Choisya ternata and Ruta graveolens (1990), Plant Physiol. Biochem., 28, 587-592.
Organisms: Choisya ternata, Ruta graveolens
Natural substrates and products: S-adenosyl-L-methionine + anthranilate -> S-adenosyl-L-homocysteine + N-methylanthranilate (first specific step in quinoline alkaloid biosynthesis) [Ruta graveolens, Choisya ternata]
Substrates and products: S-adenosyl-L-methionine + anthranilate -> S-adenosyl-L-homocysteine + N-methylanthranilate [Ruta graveolens, Choisya ternata]
pH optimum: 8.2 (assay at) [Ruta graveolens, Choisya ternata]
Temperature optimum: 32 °C (assay at) [Ruta graveolens, Choisya ternata]

Baumert, A.; Maier, W.; Schumann, B.; Gr๖ger, D. Increased accumulation of Acridone alkaloids by cell suspension cultures of Ruta graveolens in response to elicitors (1991), J. Plant Physiol., 139, 224-228.
Organisms: Ruta graveolens
Natural substrates and products: S-adenosyl-L-methionine + anthranilate -> S-adenosyl-L-homocysteine + N-methylanthranilate (first specific step in acridone alkaloid biosynthesis)
Substrates and products: S-adenosyl-L-methionine + anthranilate -> S-adenosyl-L-homocysteine + N-methylanthranilate

Maier, W; Baumert, A.; Groeger, D. Partial purification and characterization of S-adenosyl-L-methionine:anthranilic acid N-methyltransferase from Ruta cell suspension cultures (1995), J. Plant Physiol., 145, 1-6.
Organisms: Ruta graveolens
Subunits: monomer (1 * 62000, SDS-PAGE)
Molecular weight: 62000 Da (1 * 62000, SDS-PAGE); 70000 Da (gel filtration)
pH optimum: 7.8

Rohde, B.; Hans, J.; Martens, S.; Baumert, A.; Hunziker, P.; Matern, U. Anthranilate N-methyltransferase, a branch-point enzyme of acridone biosynthesis (2008), Plant J., 53, 541-553.
Organisms: Ruta graveolens
Protein: A9X7L0 (line R-20)
Natural substrates and products: S-adenosyl-L-methionine + anthranilate -> S-adenosyl-L-homocysteine + N-methylanthranilate (first specific step in acridone alkaloid biosynthesis)
Substrates and products: S-adenosyl-L-methionine + anthranilate -> S-adenosyl-L-homocysteine + N-methylanthranilate (first specific step in alkaloid biosynthesis, substrate specificity determines the course of acridone biosynthesis)
Metals and ions: Ca2+ (73% relative enzyme activity in presence of 1.5 mM, significantly reduced); Co2+ (activity reduced in presence of 1.5 mM, 25% relative activity retained); Cu2+ (activity abolished in presence of 1.5 mM of); Fe2+ (activity nearly abolished in presence of 1.5 mM of); Fe3+ (activity abolished in presence of 1.5 mM of); Mg2+ (activity independent in presence of 1.5 mM of, 90% relative activity retained); Zn2+ (activity abolished in presence of 1.5 mM of)
KM: 0.003 mM for S-adenosyl-L-methionine (wild-type); 0.003 mM for S-adenosyl-L-methionine (N298E mutant); 0.007 mM for anthranilate (wild-type); 0.024 mM for anthranilate (N298E mutant)
Specific activity: in-gel digestion and peptide sequencing by mass spectrometry, Western Blot and phylogenetic analysis, assays conducted at 32°C in 73.5 mM glycine-NaOH buffer at pH 8.9, HPLC separation of assay extracts, list of compounds that are not accepted as substrate in assay
Source tissue: carpel (lining the inside of); cell suspension culture (crude extracts of total plants, elicited, 2 years old); flower (high mRNA expression and enzyme activity); leaf (moderate mRNA expression); ovary (central vascular bundles of, around cup-like structures in the outer ovary wall representing secretory oil glands); root (rhizodermis of older root parts, endodermis of younger root parts, high mRNA expression and enzyme activity); stem (vascular region of secondary and primary shoots, moderate mRNA expression, high enzyme activity)
Variants: N298E (generated by site-directed mutagenesis)
Molecular weight: 70000 Da (gel filtration, SDS-PAGE)
pH optimum: 8 (activity optimum at)
Temperature optimum: 32 °C (assay at)
Cloning: expressed in Escherichia coli, BL21 cells for induction of recombinant protein expression
Purification: gel filtration, SDS-PAGE, wild-type and mutant protein
Names used: ANMT

Choo, H.J.; Ahn, J.H. Synthesis of three bioactive aromatic compounds by introducing polyketide synthase genes into engineered Escherichia coli (2019), J. Agric. Food Chem., 67, 8581-8589 .
Organisms: Ruta graveolens
Protein: A9X7L0
Cloning: expression in Escherichia coli
Application: synthesis (production of 4-hydroxycoumarin, 2,4-dihydroxyquinoline, and 4-hydroxy-1-methyl-2(1H)-quinolone in Escherichia coli using genes for the synthesis of salicylic acid from chorismate to supply the substrate for 4-hydroxycoumarin and the gene encoding N-methyltransferase for the synthesis of N-methylanthranilate from anthranilate. 255.4 mg/l 4-hydroxycoumarin, 753.7 mg/l dihydroxyquinoline, and 17.5 mg/l 4-hydroxy-1-methyl-2(1H)-quinolone are synthesized)

Lee, H.L.; Kim, S.Y.; Kim, E.J.; Han, D.Y.; Kim, B.G.; Ahn, J.H. Synthesis of methylated anthranilate derivatives using engineered strains of Escherichia coli (2019), J. Microbiol. Biotechnol., 29, 839-844 .
Organisms: Ruta graveolens
Protein: A9X7L0
Substrates and products: S-adenosyl-L-methionine + anthranilate -> S-adenosyl-L-homocysteine + N-methylanthranilate; S-adenosyl-L-methionine + methyl anthranilate -> S-adenosyl-L-homocysteine + methyl N-methylanthranilate
Cloning: expression in Escherichia coli
Application: synthesis (expression of anthranilate N-methyltransferase, anthraniloyl-coenzyme A (CoA):methanol acyltransferase from Vitis labrusca, and anthranilate coenzyme A ligase from Pseudomonas aeruginosa in Escherichia coli mutants mutants (metJ, trpD, tyrR), which provide more anthranilate and/or S-adenosyl methionine, to synthesize N-methylanthranilate, methyl anthranilate, and methyl N-methylanthranilate. Approximately, 185.3 microM N-methylanthranilate and 95.2 microM methyl N-methylanthranilate are synthesized); synthesis (three anthranilate derivatives, N-methylanthranilate, methyl anthranilate, and methyl N-methylanthranilate are synthesized using metabolically engineered stains of Escherichia coli. NMT encoding N-methyltransferase from Ruta graveolens, AMAT encoding anthraniloyl-coenzyme A (CoA):methanol acyltransferase from Vitis labrusca, and pqsA encoding anthranilate coenzyme A ligase from Pseudomonas aeruginosa are cloned and Escherichia coli strains harboring these genes were used to synthesize the three desired compounds. Escherichia coli mutants (metJ, trpD, tyrR mutants), which provide more anthranilate and/or S-adenosyl methionine, are used to increase the production of the synthesized compounds. 0.1853 mM N-methylanthranilate and 0.0952 mM methyl N-methylanthranilate are synthesized)
Names used: NMT